A biochemical reaction

## Equation
Protein tyrosine phosphate + H2O <=> Protein tyrosine + Orthophosphate

## Compounds
H2O (C00001, H2O)
Orthophosphate (C00009, H3PO4)
Protein tyrosine (C00585, C10H10N2O3R2)
Protein tyrosine phosphate (C01167, C10H11N2O6PR2)

## Substrate-product pairs
Protein tyrosine / Protein tyrosine phosphate (RC00151)

The reaction described above: protein-tyrosine-phosphate phosphohydrolase
KEGG reaction R02585

## Enzymes
protein-tyrosine-phosphatase (EC 3.1.3.48)

## Cross-references
RHEA: 10687
